Reaction: N4-acetylcytidine amidohydrolase
KEGG reaction R12635

Equation:
N4-Acetylcytidine + H2O <=> Cytidine + Acetate

Compounds:
H2O (C00001, H2O)
Acetate (C00033, C2H4O2)
Cytidine (C00475, C9H13N3O5)
N4-Acetylcytidine (C22293, C11H15N3O6)

Enzymes:
N4-acetylcytidine amidohydrolase (EC 3.5.1.135)
